Organism: Homo sapiens
Category: Metabolic

Compounds and other labels in the diagram:
Amino acids; Protein

Pathway: ACY001 Drug Metabolism (SMP0128033)